IGFBP6: pathway-derived functional interactions
Reactome functional interaction network. Organism: Homo sapiens.

- IGFBP6 is functionally linked, without direction, to [same complex, shared input] IGF1, IGF2.